Air Pollutants (part 32 of 49)
Mus musculus, Comparative Toxicogenomics Database, MeSH D000393

- [Air Pollutants results in increased abundance of Particulate Matter] which results in increased expression of PHF21A mRNA (PMID 32579111)
- [Air Pollutants results in increased abundance of Soot] which results in increased expression of PHF21A mRNA (PMID 34911549)
- [Air Pollutants results in increased abundance of [Ozone co-treated with Soot]] which results in decreased expression of PHF24 mRNA (PMID 34911549)
- [Air Pollutants results in increased abundance of Particulate Matter] which results in increased expression of PHF24 mRNA (PMID 32579111)
- [Air Pollutants results in increased abundance of Particulate Matter] which results in increased expression of PHGDH mRNA (PMID 32579111)
- [Air Pollutants results in increased abundance of [Ozone co-treated with Soot]] which results in increased expression of PHGR1 mRNA (PMID 34911549)
- [Air Pollutants results in increased abundance of Ozone] which results in increased expression of PHGR1 mRNA (PMID 27106289, 34911549)
- [Air Pollutants results in increased abundance of Ozone] which results in increased expression of PHKA2 mRNA (PMID 34911549)
- [Air Pollutants results in increased abundance of Ozone] which results in increased expression of PHKB mRNA (PMID 27106289)
- [Air Pollutants results in increased abundance of Particulate Matter] which results in increased expression of PHKG1 mRNA (PMID 32780721)
- [Air Pollutants results in increased abundance of [Ozone co-treated with Soot]] which results in increased expression of PHLDA1 mRNA (PMID 34911549)
- [Air Pollutants results in increased abundance of Ozone] which results in increased expression of PHLDA1 mRNA (PMID 34911549)
- [Air Pollutants results in increased abundance of Particulate Matter] which results in decreased expression of PHLDA1 mRNA (PMID 32780721)
- [Air Pollutants results in increased abundance of Particulate Matter] which results in increased expression of PHLDA1 mRNA (PMID 36008994)
- [Air Pollutants results in increased abundance of [Ozone co-treated with Soot]] which results in increased expression of PHLDA2 mRNA (PMID 34911549)
- [Air Pollutants results in increased abundance of [Ozone co-treated with Soot]] which results in decreased expression of PHLDB1 mRNA (PMID 34911549)
- [Air Pollutants results in increased abundance of Ozone] which results in decreased expression of PHLDB1 mRNA (PMID 34911549)
- [Air Pollutants results in increased abundance of Particulate Matter] which results in increased expression of PHLDB1 mRNA (PMID 34356074)
- [Air Pollutants results in increased abundance of [Ozone co-treated with Soot]] which results in decreased expression of PHLPP1 mRNA (PMID 34911549)
- [Air Pollutants results in increased abundance of Ozone] which results in decreased expression of PHOX2A mRNA (PMID 27106289)
- [Air Pollutants results in increased abundance of Particulate Matter] which results in increased expression of PHRF1 mRNA (PMID 32579111)
- [Air Pollutants results in increased abundance of [Ozone co-treated with Soot]] which results in increased expression of PHYH mRNA (PMID 34911549)
- [Air Pollutants results in increased abundance of [Ozone co-treated with Soot]] which results in decreased expression of PHYHD1 mRNA (PMID 34911549)
- [Air Pollutants results in increased abundance of Ozone] which results in decreased expression of PHYHD1 mRNA (PMID 34911549)
- [Air Pollutants results in increased abundance of Particulate Matter] which results in increased expression of PHYHIP mRNA (PMID 32579111)
- [Air Pollutants results in increased abundance of Ozone] which results in increased expression of PI15 mRNA (PMID 34911549)
- [Air Pollutants results in increased abundance of Particulate Matter] which results in decreased expression of PI16 mRNA (PMID 29883952)
- [Air Pollutants results in increased abundance of [Ozone co-treated with Soot]] which results in increased expression of PI4K2B mRNA (PMID 34911549)
- [Air Pollutants results in increased abundance of Ozone] which results in increased expression of PI4K2B mRNA (PMID 34911549)
- [Air Pollutants results in increased abundance of Particulate Matter] which results in increased expression of PI4K2B mRNA (PMID 32579111)
- [Air Pollutants results in increased abundance of Particulate Matter] which results in increased expression of PIANP mRNA (PMID 32579111)
- [Air Pollutants results in increased abundance of [Ozone co-treated with Soot]] which results in decreased expression of PIAS3 mRNA (PMID 34911549)
- [Air Pollutants results in increased abundance of Soot] which results in increased expression of PIBF1 mRNA (PMID 34911549)
- [Air Pollutants results in increased abundance of [Ozone co-treated with Soot]] which results in decreased expression of PID1 mRNA (PMID 34911549)
- [Air Pollutants results in increased abundance of [Ozone co-treated with Soot]] which results in increased expression of PIDD1 mRNA (PMID 34911549)
- [Air Pollutants results in increased abundance of Ozone] which results in increased expression of PIDD1 mRNA (PMID 34911549)
- [Air Pollutants results in increased abundance of [Ozone co-treated with Soot]] which results in increased expression of PIERCE2 mRNA (PMID 34911549)
- [Air Pollutants results in increased abundance of Particulate Matter] which results in increased expression of PIEZO1 mRNA (PMID 32579111)
- [Air Pollutants results in increased abundance of Soot] which results in decreased expression of PIEZO1 mRNA (PMID 34911549)
- [Air Pollutants results in increased abundance of [Ozone co-treated with Soot]] which results in decreased expression of PIEZO2 mRNA (PMID 34911549)
- [Air Pollutants results in increased abundance of Ozone] which results in decreased expression of PIEZO2 mRNA (PMID 34911549)
- [Air Pollutants results in increased abundance of [Ozone co-treated with Soot]] which results in increased expression of PIF1 mRNA (PMID 34911549)
- [Air Pollutants results in increased abundance of Ozone] which results in increased expression of PIF1 mRNA (PMID 34911549)
- [Air Pollutants results in increased abundance of Ozone] which results in increased expression of PIGB mRNA (PMID 34911549)
- [Air Pollutants results in increased abundance of Particulate Matter] which results in increased expression of PIGBOS1 mRNA (PMID 32579111)
- [Air Pollutants results in increased abundance of [Ozone co-treated with Soot]] which results in increased expression of PIGF mRNA (PMID 34911549)
- [Air Pollutants results in increased abundance of Particulate Matter] which results in increased expression of PIGL mRNA (PMID 32579111)
- [Air Pollutants results in increased abundance of Ozone] which results in increased expression of PIGN mRNA (PMID 34911549)
- [Air Pollutants results in increased abundance of Particulate Matter] which results in increased expression of PIGQ mRNA (PMID 32579111)
- [Air Pollutants results in increased abundance of [Ozone co-treated with Soot]] which results in increased expression of PIGR mRNA (PMID 34911549)
- [Air Pollutants results in increased abundance of Ozone] which results in increased expression of PIGR mRNA (PMID 34911549)
- [Air Pollutants results in increased abundance of Soot] which results in increased expression of PIGR mRNA (PMID 34911549)
- [Air Pollutants results in increased abundance of [Ozone co-treated with Soot]] which results in increased expression of PIGS mRNA (PMID 34911549)
- [Air Pollutants results in increased abundance of Particulate Matter] which results in increased expression of PIGT mRNA (PMID 32579111)
- [Air Pollutants results in increased abundance of [Ozone co-treated with Soot]] which results in increased expression of PIGU mRNA (PMID 34911549)
- [Air Pollutants results in increased abundance of [Ozone co-treated with Soot]] which results in increased expression of PIH1D2 mRNA (PMID 34911549)
- [Air Pollutants results in increased abundance of [Ozone co-treated with Soot]] which results in decreased expression of PIK3AP1 mRNA (PMID 34911549)
- [Air Pollutants results in increased abundance of Particulate Matter] which results in increased expression of PIK3C2G mRNA (PMID 29883952)
- [Air Pollutants results in increased abundance of [Ozone co-treated with Soot]] which results in decreased expression of PIK3CD mRNA (PMID 34911549)
- [Air Pollutants results in increased abundance of Ozone] which results in decreased expression of PIK3CD mRNA (PMID 34911549)
- [Air Pollutants results in increased abundance of Particulate Matter] which results in increased expression of PIK3CD mRNA (PMID 32579111, 34416640)
- [Air Pollutants results in increased abundance of Particulate Matter] which results in increased expression of PIK3CD protein (PMID 34416640)
- [Air Pollutants results in increased abundance of Soot] which results in increased expression of PIK3CG mRNA (PMID 34911549)
- [Air Pollutants results in increased abundance of Ozone] which results in decreased expression of PIK3IP1 mRNA (PMID 27106289)
- [Air Pollutants results in increased abundance of [Ozone co-treated with Soot]] which results in decreased expression of PIK3R1 mRNA (PMID 34911549)
- [Air Pollutants results in increased abundance of Particulate Matter] which results in increased expression of PIK3R1 mRNA (PMID 29883952)
- [Air Pollutants results in increased abundance of Particulate Matter] which results in increased expression of PIK3R2 mRNA (PMID 32579111)
- [Air Pollutants results in increased abundance of [Ozone co-treated with Soot]] which results in decreased expression of PIK3R5 mRNA (PMID 34911549)
- [Air Pollutants results in increased abundance of Soot] which results in increased expression of PIK3R5 mRNA (PMID 34911549)
- [Air Pollutants results in increased abundance of Particulate Matter] which results in decreased expression of PIK3R6 mRNA (PMID 32636363)
- [Air Pollutants results in increased abundance of [Ozone co-treated with Soot]] which results in increased expression of PILRA mRNA (PMID 34911549)
- [Air Pollutants results in increased abundance of Ozone] which results in increased expression of PILRA mRNA (PMID 34911549)
- [Air Pollutants results in increased abundance of Particulate Matter] which results in decreased expression of PILRA mRNA (PMID 32579111)
- [Air Pollutants results in increased abundance of Particulate Matter] which results in increased expression of PILRA mRNA (PMID 36008994)
- [Air Pollutants results in increased abundance of Soot] which results in increased expression of PILRA mRNA (PMID 34911549)
- [Air Pollutants results in increased abundance of Particulate Matter] which results in increased expression of PIM1 mRNA (PMID 36008994)
- [Air Pollutants results in increased abundance of [Ozone co-treated with Soot]] which results in increased expression of PIM2 mRNA (PMID 34911549)
- [Air Pollutants results in increased abundance of [Ozone co-treated with Soot]] which results in decreased expression of PIM3 mRNA (PMID 34911549)
- [Air Pollutants results in increased abundance of Ozone] which results in decreased expression of PIM3 mRNA (PMID 34911549)
- [Air Pollutants results in increased abundance of [Ozone co-treated with Soot]] which results in increased expression of PIMREG mRNA (PMID 34911549)
- [Air Pollutants results in increased abundance of Ozone] which results in increased expression of PIMREG mRNA (PMID 34911549)
- [Air Pollutants results in increased abundance of Particulate Matter] which results in decreased expression of PIMREG mRNA (PMID 36008994)
- [Air Pollutants results in increased abundance of Particulate Matter] which results in increased expression of PIN4 mRNA (PMID 32579111)
- [Air Pollutants results in increased abundance of Ozone] which results in decreased expression of PINK1 mRNA (PMID 34911549)
- [Air Pollutants results in increased abundance of [Ozone co-treated with Soot]] which results in increased expression of PINX1 mRNA (PMID 34911549)
- [Air Pollutants results in increased abundance of Particulate Matter] which results in decreased expression of PIP4K2A mRNA (PMID 29883952)
- [Air Pollutants results in increased abundance of Particulate Matter] which results in increased expression of PIP4K2B mRNA (PMID 32579111)
- [Air Pollutants results in increased abundance of Particulate Matter] which results in decreased expression of PIP4K2C mRNA (PMID 29883952)
- [Air Pollutants results in increased abundance of Particulate Matter] which results in increased expression of PIP4P1 mRNA (PMID 29883952)
- [Air Pollutants results in increased abundance of Soot] which results in decreased expression of PIP4P1 mRNA (PMID 34911549)
- [Air Pollutants results in increased abundance of [Ozone co-treated with Soot]] which results in decreased expression of PIP5K1C mRNA (PMID 34911549)
- [Air Pollutants results in increased abundance of Particulate Matter] which results in increased expression of PIP5K1C mRNA (PMID 32579111)
- [Air Pollutants results in increased abundance of Soot] which results in increased expression of PIRA12 mRNA (PMID 34911549)
- [Air Pollutants results in increased abundance of [Ozone co-treated with Soot]] which results in increased expression of PIRA2 mRNA (PMID 34911549)
- [Air Pollutants results in increased abundance of Ozone] which results in increased expression of PIRA2 mRNA (PMID 34911549)
- [Air Pollutants results in increased abundance of Soot] which results in increased expression of PIRA2 mRNA (PMID 34911549)
- [Air Pollutants results in increased abundance of Soot] which results in increased expression of PIRB mRNA (PMID 34911549)
- [Air Pollutants results in increased abundance of Particulate Matter] which results in increased expression of PISD-PS1 mRNA (PMID 32579111)
- [Air Pollutants results in increased abundance of [Ozone co-treated with Soot]] which results in decreased expression of PITPNC1 mRNA (PMID 34911549)
- [Air Pollutants results in increased abundance of Particulate Matter] which results in increased expression of PITPNM1 mRNA (PMID 32579111)
- [Air Pollutants results in increased abundance of Particulate Matter] which results in increased expression of PITPNM2 mRNA (PMID 32579111)
- [Air Pollutants results in increased abundance of Ozone] which results in decreased expression of PITPNM3 mRNA (PMID 27106289)
- [Air Pollutants results in increased abundance of Particulate Matter] which results in increased expression of PITPNM3 mRNA (PMID 32579111)
- [Air Pollutants results in increased abundance of [Ozone co-treated with Soot]] which results in increased expression of PIWIL4 mRNA (PMID 34911549)
- [Air Pollutants results in increased abundance of Ozone] which results in increased expression of PIWIL4 mRNA (PMID 34911549)
- [Air Pollutants results in increased abundance of Particulate Matter] which results in increased expression of PKD1 mRNA (PMID 32579111)
- [Air Pollutants results in increased abundance of Ozone] which results in decreased expression of PKD1L2 mRNA (PMID 27106289)
- [Air Pollutants results in increased abundance of [Ozone co-treated with Soot]] which results in decreased expression of PKD2 mRNA (PMID 34911549)
- [Air Pollutants results in increased abundance of [Ozone co-treated with Soot]] which results in increased expression of PKHD1 mRNA (PMID 34911549)
- [Air Pollutants results in increased abundance of Ozone] which results in increased expression of PKHD1 mRNA (PMID 34911549)
- [Air Pollutants results in increased abundance of Ozone] which results in decreased expression of PKHD1L1 mRNA (PMID 27106289)
- [Air Pollutants results in increased abundance of [Ozone co-treated with Soot]] which results in decreased expression of PKIA mRNA (PMID 34911549)
- [Air Pollutants results in increased abundance of Particulate Matter] which results in increased expression of PKIA mRNA (PMID 32780721)
- [Air Pollutants results in increased abundance of [Ozone co-treated with Soot]] which results in increased expression of PKM mRNA (PMID 34911549)
- [Air Pollutants results in increased abundance of Ozone] which results in increased expression of PKM mRNA (PMID 34911549)
- [Air Pollutants results in increased abundance of [Ozone co-treated with Soot]] which results in increased expression of PKMYT1 mRNA (PMID 34911549)
- [Air Pollutants results in increased abundance of Ozone] which results in increased expression of PKMYT1 mRNA (PMID 34911549)
- [Air Pollutants results in increased abundance of [Ozone co-treated with Soot]] which results in decreased expression of PKN1 mRNA (PMID 34911549)
- [Air Pollutants results in increased abundance of Particulate Matter] which results in increased expression of PKN1 mRNA (PMID 32579111)
- [Air Pollutants results in increased abundance of [Ozone co-treated with Soot]] which results in decreased expression of PKN3 mRNA (PMID 34911549)
- [Air Pollutants results in increased abundance of Particulate Matter] which results in decreased expression of PKN3 mRNA (PMID 32579111)
- [Air Pollutants results in increased abundance of Particulate Matter] which results in increased expression of PKN3 mRNA (PMID 29883952)
- [Air Pollutants results in increased abundance of [Ozone co-treated with Soot]] which results in decreased expression of PKNOX2 mRNA (PMID 34911549)
- [Air Pollutants results in increased abundance of Ozone] which results in increased expression of PLA1A mRNA (PMID 27106289, 34911549)
- [Air Pollutants results in increased abundance of Ozone] which results in decreased expression of PLA2G12A mRNA (PMID 34911549)
- [Air Pollutants results in increased abundance of [Ozone co-treated with Soot]] which results in decreased expression of PLA2G2D mRNA (PMID 34911549)
- [Air Pollutants results in increased abundance of Ozone] which results in decreased expression of PLA2G2D mRNA (PMID 34911549)
- [Air Pollutants results in increased abundance of [Ozone co-treated with Soot]] which results in increased expression of PLA2G4C mRNA (PMID 34911549)
- [Air Pollutants results in increased abundance of Ozone] which results in increased expression of PLA2G4C mRNA (PMID 34911549)
- [Air Pollutants results in increased abundance of [Ozone co-treated with Soot]] which results in increased expression of PLA2G4F mRNA (PMID 34911549)
- [Air Pollutants results in increased abundance of Ozone] which results in increased expression of PLA2G4F mRNA (PMID 34911549)
- [Air Pollutants results in increased abundance of [Ozone co-treated with Soot]] which results in increased expression of PLA2G6 mRNA (PMID 34911549)
- [Air Pollutants results in increased abundance of Ozone] which results in increased expression of PLA2G6 mRNA (PMID 34911549)
- [Air Pollutants results in increased abundance of Particulate Matter] which results in decreased expression of PLA2G6 mRNA (PMID 36858098)
- [Air Pollutants results in increased abundance of Particulate Matter] which results in increased expression of PLA2G6 mRNA (PMID 32579111)
- [Air Pollutants results in increased abundance of [Ozone co-treated with Soot]] which results in decreased expression of PLA2G7 mRNA (PMID 34911549)
- [Air Pollutants results in increased abundance of Soot] which results in increased expression of PLA2G7 mRNA (PMID 34911549)
- [Air Pollutants results in increased abundance of [Ozone co-treated with Soot]] which results in decreased expression of PLA2R1 mRNA (PMID 34911549)
- [Air Pollutants results in increased abundance of Ozone] which results in decreased expression of PLA2R1 mRNA (PMID 27106289)
- [Air Pollutants results in increased abundance of [Ozone co-treated with Soot]] which results in decreased expression of PLAC8 mRNA (PMID 34911549)
- [Air Pollutants results in increased abundance of Ozone] which results in decreased expression of PLAC8 mRNA (PMID 34911549)
- [Air Pollutants results in increased abundance of Ozone] which results in decreased expression of PLAC9 mRNA (PMID 34911549)
- [Air Pollutants results in increased abundance of Soot] which results in decreased expression of PLAC9 mRNA (PMID 34911549)
- [Air Pollutants results in increased abundance of Particulate Matter] which results in increased expression of PLAG1 mRNA (PMID 32579111)
- [Air Pollutants results in increased abundance of Particulate Matter] which results in increased expression of PLAUR mRNA (PMID 36008994)
- [Air Pollutants results in increased abundance of [Ozone co-treated with Soot]] which results in decreased expression of PLBD1 mRNA (PMID 34911549)
- [Air Pollutants results in increased abundance of Ozone] which results in decreased expression of PLBD1 mRNA (PMID 34911549)
- [Air Pollutants results in increased abundance of Particulate Matter] which results in increased expression of PLBD2 mRNA (PMID 32579111)
- [Air Pollutants results in increased abundance of [Ozone co-treated with Soot]] which results in decreased expression of PLCB1 mRNA (PMID 34911549)
- [Air Pollutants results in increased abundance of Ozone] which results in decreased expression of PLCB1 mRNA (PMID 34911549)
- [Air Pollutants results in increased abundance of [Ozone co-treated with Soot]] which results in decreased expression of PLCE1 mRNA (PMID 34911549)
- [Air Pollutants results in increased abundance of [Ozone co-treated with Soot]] which results in decreased expression of PLCG1 mRNA (PMID 34911549)
- [Air Pollutants results in increased abundance of [Ozone co-treated with Soot]] which results in decreased expression of PLCG2 mRNA (PMID 34911549)
- [Air Pollutants results in increased abundance of [Ozone co-treated with Soot]] which results in increased expression of PLCH1 mRNA (PMID 34911549)
- [Air Pollutants results in increased abundance of Particulate Matter] which results in increased expression of PLCH2 mRNA (PMID 32579111)
- [Air Pollutants results in increased abundance of [Ozone co-treated with Soot]] which results in decreased expression of PLCL1 mRNA (PMID 34911549)
- [Air Pollutants results in increased abundance of [Ozone co-treated with Soot]] which results in decreased expression of PLCL2 mRNA (PMID 34911549)
- [Air Pollutants results in increased abundance of Ozone] which results in decreased expression of PLCL2 mRNA (PMID 34911549)
- [Air Pollutants results in increased abundance of Particulate Matter] which results in increased expression of PLD2 mRNA (PMID 32579111)
- [Air Pollutants results in increased abundance of Particulate Matter] which results in increased expression of PLD3 mRNA (PMID 32579111)
- [Air Pollutants results in increased abundance of [Ozone co-treated with Soot]] which results in decreased expression of PLD4 mRNA (PMID 34911549)
- [Air Pollutants results in increased abundance of Particulate Matter] which affects the expression of PLD5 mRNA (PMID 32636363)
- [Air Pollutants results in increased abundance of Particulate Matter] which results in increased expression of PLEC mRNA (PMID 32579111)
- [Air Pollutants results in increased abundance of Particulate Matter] which results in increased expression of PLEK mRNA (PMID 32579111)
- [Air Pollutants results in increased abundance of Soot] which results in increased expression of PLEK mRNA (PMID 34911549)
- [Air Pollutants results in increased abundance of [Ozone co-treated with Soot]] which results in increased expression of PLEK2 mRNA (PMID 34911549)
- [Air Pollutants results in increased abundance of Ozone] which results in increased expression of PLEK2 mRNA (PMID 34911549)
- [Air Pollutants results in increased abundance of Particulate Matter] which results in increased expression of PLEKHA5 mRNA (PMID 32579111)
- [Air Pollutants results in increased abundance of [Ozone co-treated with Soot]] which results in decreased expression of PLEKHA6 mRNA (PMID 34911549)
- [Air Pollutants results in increased abundance of Ozone] which results in decreased expression of PLEKHA6 mRNA (PMID 34911549)
- [Air Pollutants results in increased abundance of Particulate Matter] which results in increased expression of PLEKHA6 mRNA (PMID 32579111)
- [Air Pollutants results in increased abundance of Ozone] which results in increased expression of PLEKHA7 mRNA (PMID 34911549)
- [Air Pollutants results in increased abundance of Particulate Matter] which results in increased expression of PLEKHB1 mRNA (PMID 32579111)
- [Air Pollutants results in increased abundance of [Ozone co-treated with Soot]] which results in increased expression of PLEKHB2 mRNA (PMID 34911549)
- [Air Pollutants results in increased abundance of Soot] which results in increased expression of PLEKHB2 mRNA (PMID 34911549)
- [Air Pollutants results in increased abundance of Particulate Matter] which results in increased expression of PLEKHD1 mRNA (PMID 29883952)
- [Air Pollutants results in increased abundance of Ozone] which results in increased expression of PLEKHG1 mRNA (PMID 27106289)
- [Air Pollutants results in increased abundance of Particulate Matter] which results in increased expression of PLEKHG2 mRNA (PMID 32579111)
- [Air Pollutants results in increased abundance of Particulate Matter] which results in decreased expression of PLEKHG4 mRNA (PMID 34356074)
- [Air Pollutants results in increased abundance of [Ozone co-treated with Soot]] which results in decreased expression of PLEKHG5 mRNA (PMID 34911549)
- [Air Pollutants results in increased abundance of Particulate Matter] which results in increased expression of PLEKHG5 mRNA (PMID 32579111)
- [Air Pollutants results in increased abundance of Ozone] which results in increased expression of PLEKHH1 mRNA (PMID 27106289)
- [Air Pollutants results in increased abundance of Particulate Matter] which results in increased expression of PLEKHH3 mRNA (PMID 32579111)
- [Air Pollutants results in increased abundance of Particulate Matter] which results in increased expression of PLEKHM1 mRNA (PMID 32579111)
- [Air Pollutants results in increased abundance of Ozone] which results in increased expression of PLEKHM2 mRNA (PMID 34911549)
- [Air Pollutants results in increased abundance of Particulate Matter] which results in increased expression of PLEKHN1 mRNA (PMID 32579111)
- [Air Pollutants results in increased abundance of Ozone] which results in increased expression of PLET1 mRNA (PMID 34911549)
- [Air Pollutants results in increased abundance of Soot] which results in increased expression of PLET1 mRNA (PMID 34911549)
- [Air Pollutants results in increased abundance of Particulate Matter] which affects the expression of PLIN4 mRNA (PMID 32636363)
- [Air Pollutants results in increased abundance of [Ozone co-treated with Soot]] which results in increased expression of PLK1 mRNA (PMID 34911549)
- [Air Pollutants results in increased abundance of Ozone] which results in increased expression of PLK1 mRNA (PMID 27106289, 34911549)
- [Air Pollutants results in increased abundance of Particulate Matter] which results in decreased expression of PLK1 mRNA (PMID 36008994)
- [Air Pollutants results in increased abundance of Particulate Matter] which results in increased expression of PLK1 mRNA (PMID 34356074)
- [Air Pollutants results in increased abundance of Particulate Matter] which results in increased expression of PLK2 mRNA (PMID 36008994)
- [Air Pollutants results in increased abundance of Particulate Matter] which results in decreased expression of PLK3 mRNA (PMID 29883952, 32780721)
- [Air Pollutants results in increased abundance of [Ozone co-treated with Soot]] which results in increased expression of PLK4 mRNA (PMID 34911549)
- [Air Pollutants results in increased abundance of Ozone] which results in increased expression of PLK4 mRNA (PMID 34911549)
- [Air Pollutants results in increased abundance of Particulate Matter] which results in increased expression of PLK5 mRNA (PMID 32579111)
- [Air Pollutants results in increased abundance of [Ozone co-treated with Soot]] which results in decreased expression of PLLP mRNA (PMID 34911549)
- [Air Pollutants results in increased abundance of Ozone] which results in decreased expression of PLLP mRNA (PMID 34911549)
- [Air Pollutants results in increased abundance of [Ozone co-treated with Soot]] which results in decreased expression of PLOD2 mRNA (PMID 34911549)
- [Air Pollutants results in increased abundance of Ozone] which results in decreased expression of PLP1 mRNA (PMID 27106289)
- [Air Pollutants results in increased abundance of Particulate Matter] which results in increased expression of PLP1 mRNA (PMID 32579111)
- [Air Pollutants results in increased abundance of [Ozone co-treated with Soot]] which results in increased expression of PLP2 mRNA (PMID 34911549)
- [Air Pollutants results in increased abundance of [Ozone co-treated with Soot]] which results in decreased expression of PLPP1 mRNA (PMID 34911549)
- [Air Pollutants results in increased abundance of Ozone] which results in decreased expression of PLPP1 mRNA (PMID 34911549)
- [Air Pollutants results in increased abundance of [Ozone co-treated with Soot]] which results in increased expression of PLPP2 mRNA (PMID 34911549)
- [Air Pollutants results in increased abundance of Particulate Matter] which results in increased expression of PLPP2 mRNA (PMID 36858098)
- [Air Pollutants results in increased abundance of [Ozone co-treated with Soot]] which results in decreased expression of PLPP3 mRNA (PMID 34911549)
- [Air Pollutants results in increased abundance of Particulate Matter] which results in increased expression of PLPPR2 mRNA (PMID 32579111)
- [Air Pollutants results in increased abundance of [Ozone co-treated with Soot]] which results in increased expression of PLPPR4 mRNA (PMID 34911549)
- [Air Pollutants results in increased abundance of [Ozone co-treated with Soot]] which results in increased expression of PLS1 mRNA (PMID 34911549)
